IL6R: innate immunity interactions
Curated in InnateDB. Organism: Homo sapiens.

- ADAM17 physically associates with IL6R (physical association). pull down, epithelial cell, embryonic kidney cell line, PMID 24790088